EC 2.6.1.17: succinyldiaminopimelate transaminase (BRENDA)
Reaction: N-succinyl-L-2,6-diaminoheptanedioate + 2-oxoglutarate = N-succinyl-L-2-amino-6-oxoheptanedioate + L-glutamate
Class: Transferases > Transferring nitrogenous groups > Transaminases
Synonyms: aminotransferase, succinyldiaminopimelate, AspB2, DAP-AT, DapC, N-succinyl-L-diaminopimelic-glutamic transaminase, Rv0858c, SDAT-AT, succinyldiaminopimelate aminotransferase
BRENDA pathways: lysine metabolism
KEGG pathways: Lysine biosynthesis; Microbial metabolism in diverse environments
MetaCyc pathways: L-lysine biosynthesis I

Vaara, M. Eight bacterial proteins, including UDP-N-acetylglucosamine acyltransferase (LpxA) and three other transferases of Escherichia coli, consist of a six-residue periodicity theme (1992), FEMS Microbiol. Lett., 97, 249-254.
Organisms: Escherichia coli
Substrates and products: N-succinyl-2-amino-6-oxoheptanedioate + L-glutamate <=> N-succinyl-L-2,6-diaminoheptanedioate + 2-oxoglutarate
Subunits: contains multiple imperfect-hexapeptide-repeat units

Peterkofsky, B.; Gilvarg, C. N-succinyl-L-diaminopimelic-glutamic transaminase (1961), J. Biol. Chem., 236, 1432-1438.
Organisms: Alcaligenes faecalis, Azotobacter vinelandii, Cereibacter sphaeroides, Desmonostoc muscorum, Escherichia coli, Klebsiella aerogenes, Lactiplantibacillus plantarum, Micrococcus luteus, no activity in Brewer's yeast, no activity in Lactobacillus casei, no activity in Streptococcus sp., no activity in Sus scrofa
Natural substrates and products: N-succinyl-2-amino-6-oxoheptanedioate + L-glutamate -> N-succinyl-L-2,6-diaminoheptanedioate + 2-oxoglutarate [Lactiplantibacillus plantarum, Alcaligenes faecalis, Escherichia coli, Cereibacter sphaeroides, Klebsiella aerogenes, Micrococcus luteus, Azotobacter vinelandii, Desmonostoc muscorum]
Substrates and products: N-succinyl-2-amino-6-oxoheptanedioate + L-glutamate <=> N-succinyl-L-2,6-diaminoheptanedioate + 2-oxoglutarate [Lactiplantibacillus plantarum, Alcaligenes faecalis, Cereibacter sphaeroides, Klebsiella aerogenes, Micrococcus luteus, Azotobacter vinelandii, Desmonostoc muscorum]; N-succinyl-2-amino-6-oxoheptanedioate + L-glutamate <=> N-succinyl-L-2,6-diaminoheptanedioate + 2-oxoglutarate (completely specific towards L-glutamate) [Escherichia coli]
Cofactors: pyridoxal 5'-phosphate (a pyridoxal phosphate protein) [Escherichia coli]
Inhibitors (-): (NH4)2SO4 [Escherichia coli]; 2-oxoglutarate (at high concentrations, inhibition in both directions) [Escherichia coli]; hydroxylamine [Escherichia coli]
KM: 0.5 mM for N-Succinyl-2-amino-6-oxoheptanedioate (pH 7.4) [Escherichia coli]; 5.2 mM for L-glutamate (pH 7.4) [Escherichia coli]
Specific activity: 5.33 µmol/min/mg (pH 7.4) [Escherichia coli]
pH optimum: 7.4 (assay at) [Escherichia coli]; 8 [Escherichia coli]
pH range: 6.5-9 (pH 6.5: about 25% of maximum activity, pH 9: about 60% of maximum activity) [Escherichia coli]

Cox, R.J.; Sherwin, W.A.; Lam, L.K.P.; Vederas, J.C. Synthesis and evaluation of novel substrates and inhibitors of N-succinyl-LL-diaminopimelate aminotransferase (DAP-AT) from Escherichia coli (1996), J. Am. Chem. Soc., 118, 7449-7460.
Organisms: Escherichia coli
Natural substrates and products: N-succinyl-2-amino-6-oxoheptanedioate + L-glutamate -> N-succinyl-L-2,6-diaminoheptanedioate + 2-oxoglutarate (a key enzyme in the bacterial pathway to L-lysine)
Substrates and products: structural requirements for substrate recognition; N-succinyl-2-amino-6-oxoheptanedioate + L-glutamate <=> N-succinyl-L-2,6-diaminoheptanedioate + 2-oxoglutarate (i.e. N-succinyl-alpha-amino-epsilon-ketopimelic acid)
Cofactors: pyridoxal 5'-phosphate
Inhibitors (-): 2-(N-(succinylamino))-6-hydrazinoheptane-1,7-dioic acid (very potent slow-binding inhibitor, synthesis); 2-(N-Carbobenzoxy-amino)-6-hydrazinoheptane-1,7-dioic acid (very potent slow-binding inhibitor, synthesis)
Ki: 0.000004 mM for 2-(N-(succinylamino))-6-hydrazinoheptane-1,7-dioic acid (30°C, pH 8.0); 0.000054 mM for 2-(N-Carbobenzoxy-amino)-6-hydrazinoheptane-1,7-dioic acid (30°C, pH 8.0)
KM: 0.18 mM for N-Succinyl-2-amino-6-oxoheptanedioate (30°C, pH 8.0); 1.21 mM for L-glutamate (30°C, pH 8.0)
Subunits: dimer (2 * 39900, SDS-PAGE, MALDI-TOF mass spectra)
Molecular weight: 39900 Da (2 * 39900, SDS-PAGE, MALDI-TOF mass spectra); 82000 Da (gel filtration)

Cox, R.J.; Schouten, J.A.; Stentiford, R.A.; Wareing, K.J. Peptide inhibitors of N-succinyl diaminopimelic acid aminotransferase (DAP-AT): a novel class of antimicrobial compounds (1998), Bioorg. Med. Chem. Lett., 8, 945-950.
Organisms: Escherichia coli
Substrates and products: N-succinyl-2-amino-6-oxoheptanedioate + L-glutamate <=> N-succinyl-L-2,6-diaminoheptanedioate + 2-oxoglutarate
Inhibitors (-): carbenicillin; chloramphenicol; synthesis of hydrazino product analogues which are potent slow tight-binding inhibitors, kinetics; tetracycline

Cox, R.J.; Wang, P.S.H. Is N-acetylornithine aminotransferase the real N-succinyl-LL-diaminopimelate aminotransferase in Escherichia coli and Mycobacterium smegmatis? (2001), J. Chem. Soc. Perkin Trans. I, 1, 2006-2008.
Organisms: Escherichia coli, Mycolicibacterium smegmatis
Substrates and products: enzyme is not identical to N-acetylornithine aminotransferase [Escherichia coli, Mycolicibacterium smegmatis]; N-succinyl-2-amino-6-oxoheptanedioate + L-glutamate <=> N-succinyl-L-2,6-diaminoheptanedioate + 2-oxoglutarate [Escherichia coli, Mycolicibacterium smegmatis]

Fuchs, T.M.; Schneider, B.; Krumbach, K.; Eggeling, L.; Gross, R. Characterization of a Bordetella pertussis diaminopimelate (DAP) biosynthesis locus identifies dapC, a novel gene coding for an N-succinyl-L,L-DAP aminotransferase (2000), J. Bacteriol., 182, 3626-3631.
Organisms: Bordetella pertussis
Protein: dapC (Q9ZEX3)
Substrates and products: N-succinyl-2-amino-6-oxoheptanedioate + L-glutamate <=> N-succinyl-L-2,6-diaminoheptanedioate + 2-oxoglutarate

Hartmann, M.; Tauch, A.; Eggeling, L.; Bathe, B.; Mockel, B.; Puhler, A.; Kalinowski, J. Identification and characterization of the last two unknown genes, dapC and dapF, in the succinylase branch of the L-lysine biosynthesis of Corynebacterium glutamicum (2003), J. Biotechnol., 104, 199-211.
Organisms: Corynebacterium glutamicum
Protein: Cgl1103 (Q8NRE6)
Substrates and products: N-succinyl-L-2,6-diaminoheptanedioate + 2-oxoglutarate -> N-succinyl-2-amino-6-oxoheptanedioate + L-glutamate
Variants: enzyme deletion mutant, normal growth with excess carbon and limited ammonium medium
pH optimum: 8 (assay at)
Temperature optimum: 37 °C (assay at)
Application: synthesis (overexpression of enzyme, increase in production of L-lysine, 10fold increase in enzyme activity of strain)
Names used: DapC

Weyand, S.; Kefala, G.; Weiss, M.S. The three-dimensional structure of N-succinyldiaminopimelate aminotransferase from Mycobacterium tuberculosis (2007), J. Mol. Biol., 367, 825-838.
Organisms: Mycobacterium tuberculosis, Mycobacterium tuberculosis H37Rv
Protein: dapC (P9WPZ5) [Mycobacterium tuberculosis, Mycobacterium tuberculosis H37Rv]
Substrates and products: N-succinyl-2-amino-6-oxoheptanedioate + L-glutamate -> N-succinyl-L-2,6-diaminoheptanedioate + 2-oxoglutarate [Mycobacterium tuberculosis, Mycobacterium tuberculosis H37Rv]
Cofactors: pyridoxal 5'-phosphate [Mycobacterium tuberculosis]
Subunits: dimer (crystallization data) [Mycobacterium tuberculosis]; homodimer (x-ray crystallography) [Mycobacterium tuberculosis]
Crystal structure: diffration to 2.0 A resolution. The orthorhombic crystals contain one functional dimer in the asymmetric unit. The homodimer displays the typical S-shape of class I pyridoxal 5'-phosphate-binding proteins. The two active sites of the dimer both feature an internal aldimine with the co-factor pyridoxal 5'-phosphate covalently bound to the Lys232, although neither substrate nor cofactor has been added during protein production, purification and crystallization. Nine water molecules are conserved in the active site and form an intricate hydrogen-bonding network with the co-factor and the surrounding amino acid residues [Mycobacterium tuberculosis]; sitting drop vapour diffusion method, in the presence of 20% (w/v) PEG-3350, Tris-HCl (pH 8.5) and 200 mM MgCl2 [Mycobacterium tuberculosis]
Cloning: expressed in Escherichia coli [Mycobacterium tuberculosis]
Purification: affinity column chromatography and gel filtration [Mycobacterium tuberculosis]
Names used: DAP-AT [Mycobacterium tuberculosis]; DapC [Mycobacterium tuberculosis]; Rv0858c [Mycobacterium tuberculosis]

Graindorge, M.; Giustini, C.; Kraut, A.; Moyet, L.; Curien, G.; Matringe, M. Three different classes of aminotransferases evolved prephenate aminotransferase functionality in arogenate-competent microorganisms (2014), J. Biol. Chem., 289, 3198-3208.
Organisms: Streptomyces avermitilis, Streptomyces avermitilis DSM 46492
Protein: aspB2 (Q82IK5) (bifunctional diaminopimelate aminotransferase and aspartate:prephenate aminotransferase, EC 2.6.1.79) [Streptomyces avermitilis, Streptomyces avermitilis DSM 46492]
Substrates and products: prephenate + N-succinyl-L-2,6-diaminoheptanedioate -> L-arogenate + N-succinyl-2-amino-6-oxoheptanedioate [Streptomyces avermitilis, Streptomyces avermitilis DSM 46492]
KM: 0.021 mM for prephenate (pH 8.0, 30°C) [Streptomyces avermitilis]
kcat: 24 s-1 for prephenate (pH 8.0, 30°C) [Streptomyces avermitilis]
Names used: AspB2 [Streptomyces avermitilis]

Lal, P.B.; Schneider, B.L.; Vu, K.; Reitzer, L. The redundant aminotransferases in lysine and arginine synthesis and the extent of aminotransferase redundancy in Escherichia coli (2014), Mol. Microbiol., 94, 843-856.
Organisms: Escherichia coli
Function: physiological function (in Escherichia coli, the major enzymes with N-succinyl-L,L-diaminopimelate aminotransferase (SDAP-AT) activity in lysine synthesis are ArgD, AstC, and SerC. Lysine availability does not regulate synthesis of the major SDAP-ATs. Complementation analysis of mutants lacking aminotransferases shows that the SDAP-ATs and alanine aminotransferases are exceptionally redundant, and this redundancy may ensure peptidoglycan synthesis)
Names used: SDAT-AT